Cytomegalovirus G-protein coupled receptor UL33
KEGG ortholog K22782
Symbol: UL33

[Pathways]
  Human cytomegalovirus infection (map05163)

[Networks]
  Human cytomegalovirus (HCMV) (nt06167)
  Chemokine signaling (nt06533)
  HCMV UL33 to GNAQ-PLCB/G-calcineurin signaling pathway (N00407)
  HCMV UL33 to GNB/G-Rho signaling pathway (N00409)
  HCMV UL33 to GNAS-AC-PKA signaling pathway (N00411)
  HCMV UL33 to GNAI-AC-PKA signaling pathway (N00412)

[Functional classification]
  KEGG Orthology (KO) > Brite Hierarchies > Viral protein families > Viral proteins
  Viral proteins > dsDNA viruses > Human cytomegalovirus (Human herpesvirus 5)

[References]
  Fraile-Ramos A et al. Localization of HCMV UL33 and US27 in endocytic compartments and viral membranes. Traffic 3:218-32 (2002) doi:10.1034/j.1600-0854.2002.030307.x
